Ortholog: ATPase
KEGG ortholog K06865

## Functional classification
  KEGG Orthology (KO) > Not Included in Pathway or Brite > Poorly characterized > General function prediction only

## Cross-references
  COG: COG1855
